Berzins2022 - Crypthecodinium cohnii medium scale model (BioModels MODEL2112300001): Phenylalanine metabolism
Organism: Crypthecodinium cohnii
1 reaction.

reaction | equation | compartment | EC | gene rule | PMID
Acetaldehyde dehydrogenase (acetylating) | NAD+ + CoA + Acetaldehyde <-> NADH + Acetyl-CoA + H+ | cytoplasm | 1.2.1.10 | - | -